MNXR137671: LPS synthesis

Reaction: UDP-N-acetyl-alpha-D-galactosamine (MNXM1100890) + 3 UDP-alpha-D-galactose (MNXM1104754) + ADP-D-glycero-beta-D-manno-heptose (MNXM1107947) + Kdo8N-lipid (A) (MNXM11942) + ATP (MNXM3) = 3 UDP (MNXM1102128) + UMP (MNXM1104823) + lps (S. oneidensis MR-1) (MNXM12139) + 2 ADP (MNXM40333)
Not balanced or not checked.
Compounds:
- UDP-N-acetyl-alpha-D-galactosamine (MNXM1100890; chebi:67138), C17H25N3O17P2, charge -2, SMILES CC(=O)N[C@H]1[C@@H](OP(=O)([O-])OP(=O)([O-])OC[C@H]2O[C@@H](N3C=CC(=O)NC3=O)[C@H](O)[C@@H]2O)O[C@H](CO)[C@H](O)[C@@H]1O
- UDP-alpha-D-galactose (MNXM1104754; chebi:66914), C15H22N2O17P2, charge -2, SMILES O=C1C=CN([C@@H]2O[C@H](COP(=O)([O-])OP(=O)([O-])O[C@H]3O[C@H](CO)[C@H](O)[C@H](O)[C@H]3O)[C@@H](O)[C@H]2O)C(=O)N1
- ADP-D-glycero-beta-D-manno-heptose (MNXM1107947; chebi:59967), C17H25N5O16P2, charge -2, SMILES NC1=C2N=CN([C@@H]3O[C@H](COP(=O)([O-])OP(=O)([O-])O[C@@H]4O[C@H]([C@H](O)CO)[C@@H](O)[C@H](O)[C@@H]4O)[C@@H](O)[C@H]3O)C2=NC=N1
- Kdo8N-lipid (A) (MNXM11942; seedM:cpd17022)
- ATP (MNXM3; chebi:30616), C10H12N5O13P3, charge -4, SMILES NC1=NC=NC2=C1N=CN2[C@@H]1O[C@H](COP(=O)([O-])OP(=O)([O-])OP(=O)([O-])[O-])[C@@H](O)[C@H]1O
- UDP (MNXM1102128; chebi:58223), C9H11N2O12P2, charge -3, SMILES O=C1C=CN([C@@H]2O[C@H](COP(=O)([O-])OP(=O)([O-])[O-])[C@@H](O)[C@H]2O)C(=O)N1
- UMP (MNXM1104823; chebi:57865), C9H11N2O9P, charge -2, SMILES O=C1C=CN([C@@H]2O[C@H](COP(=O)([O-])[O-])[C@@H](O)[C@H]2O)C(=O)N1
- lps (S. oneidensis MR-1) (MNXM12139; seedM:cpd17025)
- ADP (MNXM40333; chebi:456216), C10H12N5O10P2, charge -3, SMILES NC1=NC=NC2=C1N=CN2[C@@H]1O[C@H](COP(=O)([O-])OP(=O)([O-])[O-])[C@@H](O)[C@H]1O

The same reaction in each source database:
- ModelSEED rxn13721 (LPS synthesis; LPSSYN_SO): ATP + 3 UDP-galactose + UDP-N-acetyl-D-galactosamine + ADP-D-glycero-D-manno-heptose + Kdo8N-lipid (A) = 2 ADP + 3 UDP + 2 H+ + UMP + lps (S. oneidensis MR-1)
